Caption: Mechanistic pathway for Cp*Co(III)-catalysed alkylation of acetanilide with 3-buten-2-one obtained from DFT studies; Int A is the direct interaction between the cationic [Cp*Co(III)AcO]+ species and the 3-buten-2-one coupling partner.
Paper: A challenging redox neutral Cp*Co(III)-catalysed alkylation of acetanilides with 3-buten-2-one: synthesis and key insights into the mechanism through DFT calculations. Andrew Kenny, et al. Beilstein J Org Chem. 2018;14:2366-2374. PMC6142744, Figure 1
Pathway figure: Mechanistic pathway for Cp*Co(III)-catalysed alkylation of acetanilide with 3-buten-2-one obtained from DFT studies; Int A is the direct interaction between the cationic [Cp*Co(III)AcO]+ species and the 3-buten-2-one coupling partner
